Reaction: Cholesterol-Ester-9-Eicose + H2O = gadoleic acid + cholesterol
Not balanced or not checked.

The same reaction in each source database:
- BiGG: H+ + Chsterol c + 9Z-Eicosenoic Acid = H2O H2O + Cholesterol-Ester-9-Eicose

Names: Steryl-Ester Acylhydrolase

Source identifiers: BiGG HMR_3708
MetaNetX MNXR158785
